Triazophos degradation pathway (EAWAG Biocatalysis/Biodegradation Database)

Triazophos is a widely used organophosphorous insecticide, and its presence in the environment is increasing. It induces point mutations in the fruit fly, Drosophila melanogaster (Velazquez et al., 1990). Thus its microbial degradation is of interest.
Diaphorobacter sp. TPD-1 can grow on triazophos as its sole source of carbon. The initial step in its degradation involves hydrolysis of the P-O ester to form 1-phenyl-3-hydroxy-1,2,4-triazole (PHT) and o,o-diethylphosphorothioate. Next, the triazole ring of PHT is cleaved to form (E)-1-formyl-2-phenyldiazene, with release of CH3NO2 as one or more compounds in one or more steps. The diazene is tranformed to 2-phenylhydrazinecarboxylate in one or two steps. The latter compound is decarboxylated to phenylhydrazine (Yang et al., 2011). The first reaction is well-characterized; there may be other routes to the other products.
Klebsiella sp. E6 can grow on triazophos as its sole source of carbon, nitrogen and phosphorous. The first step in its degradation is the same as above. It can completely mineralize triazophos, but its degradation pathway has not been determined (Wang et al., 2005).
Triazophos
Diaphorobacter sp. TPD-1
|
|
| triazophos | phosphodiesterase
|
v
1-Phenyl-3-hydroxy-1,2,4-triazole + Diethylthiophosphoric acid | | v A | | v (E)-1-Formyl-2-phenyldiazene | | v B | | v 2-Phenylhydrazinecarboxylate | | | 2-phenylhydrazinecarboxylate | decarboxylase | v Phenylhydrazine
Organisms known to start this pathway: Diaphorobacter sp. TPD-1.

Reactions in order from the starting compound:
1. triazophos phosphodiesterase (EC 3.1.4.-): Triazophos (CCOP(=S)(OCC)Oc1ncn(n1)-c1ccccc1) + H2O => Diethylthiophosphoric acid (CCOP([O-])(=S)OCC) + 1-Phenyl-3-hydroxy-1,2,4-triazole (Oc1ncn(n1)-c1ccccc1); rule bt0102: Aromatic thiophosphate to Hydroxyaromatic derivative + Thiophosphate derivative; reference: Yang C, Li R, Song Y, Chen K, Li S, Jiang J. Curr Microbiol (2011) 62(4): 1294-301.
2. no enzyme named: 1-Phenyl-3-hydroxy-1,2,4-triazole (Oc1ncn(n1)-c1ccccc1) => (E)-1-Formyl-2-phenyldiazene (O=C\N=N\c1ccccc1); reference: Yang C, Li R, Song Y, Chen K, Li S, Jiang J. Curr Microbiol (2011) 62(4): 1294-301.
3. no enzyme named: (E)-1-Formyl-2-phenyldiazene (O=C\N=N\c1ccccc1) + H2O => 2-Phenylhydrazinecarboxylate ([O-]C(=O)NNc1ccccc1); reference: Yang C, Li R, Song Y, Chen K, Li S, Jiang J. Curr Microbiol (2011) 62(4): 1294-301.
4. 2-phenylhydrazinecarboxylate decarboxylase (EC 4.1.1.-): 2-Phenylhydrazinecarboxylate ([O-]C(=O)NNc1ccccc1) => Phenylhydrazine (NNc1ccccc1) + CO2; reference: Yang C, Li R, Song Y, Chen K, Li S, Jiang J. Curr Microbiol (2011) 62(4): 1294-301.